One subsystem of iCstr1116FB23 (BioModels MODEL2304270004), a genome-scale metabolic model of Corynebacterium striatum: 20 reactions and 24 genes.

1. L-alanine dehydrogenase, EC 1.4.1.1
   L-Alanine + H2O + NAD+ → H+ + NADH + Ammonium + Pyruvate  (default)
   Genes: I6I73_10405
   Rhea 18405, 18406; KEGG R00396; MetaNetX MNXR95687

2. L-alanine transaminase, EC 2.6.1.2
   2-Oxoglutarate + L-Alanine ⇌ L-Glutamate + Pyruvate  (default)
   Genes: I6I73_02805
   Rhea 19453, 19454; KEGG R00258; MetaNetX MNXR95698

3. Aspartate transaminase, EC 2.6.1.1
   2-Oxoglutarate + L-Aspartate ⇌ L-Glutamate + Oxaloacetate  (default)
   Genes: I6I73_09020
   Rhea 21824, 21825; KEGG R00355; MetaNetX MNXR96079

4. Glutamine synthetase, EC 6.3.1.2
   ATP + L-Glutamate + Ammonium → ADP + L-Glutamine + H+ + Phosphate  (default)
   Genes: I6I73_11335 or I6I73_11400
   Rhea 16169, 16170; KEGG R00253; MetaNetX MNXR100024

5. Asparagine synthase (glutamine-hydrolysing), EC 6.3.5.4
   L-Aspartate + ATP + L-Glutamine + H2O → AMP + L-Asparagine + L-Glutamate + H+ + Diphosphate  (default)
   Genes: I6I73_11480
   Rhea 12228, 12229; KEGG R00578; MetaNetX MNXR96059

6. L-asparaginase, EC 3.5.1.1, 3.5.1.38, 3.5.5.4
   L-Asparagine + H2O → L-Aspartate + Ammonium  (default)
   Genes: I6I73_11710
   Rhea 21016, 21017; KEGG R00485; MetaNetX MNXR96056

7. Adenylosuccinate synthase, EC 6.3.4.4
   L-Aspartate + GTP + IMP → N6-(1,2-Dicarboxyethyl)-AMP + GDP + 2 H+ + Phosphate  (default)
   Genes: I6I73_09220
   Rhea 15753, 15754; KEGG R01135; MetaNetX MNXR95495

8. Adenylsuccinate lyase, EC 4.3.2.2
   N6-(1,2-Dicarboxyethyl)-AMP ⇌ AMP + Fumarate  (default)
   Genes: I6I73_09715
   Rhea 16853, 16854; KEGG R01083; MetaNetX MNXR95493

9. Argininosuccinate lyase, EC 4.3.2.1
   N(omega)-(L-Arginino)succinate ⇌ L-Arginine + Fumarate  (default)
   Genes: I6I73_01050
   Rhea 24020, 24021; KEGG R01086; MetaNetX MNXR138059

10. Argininosuccinate synthase, EC 6.3.4.5
   L-Aspartate + ATP + L-Citrulline → AMP + N(omega)-(L-Arginino)succinate + H+ + Diphosphate  (default)
   Genes: I6I73_01045
   Rhea 10932, 10933; KEGG R01954; MetaNetX MNXR138060

11. Aspartate carbamoyltransferase, EC 2.1.3.2
   L-Aspartate + Carbamoyl phosphate → N-Carbamoyl-L-aspartate + H+ + Phosphate  (default)
   Genes: I6I73_01805
   Rhea 20013, 20014; KEGG R01397; MetaNetX MNXR96080

12. L-aspartase, EC 4.3.1.1
   L-Aspartate → Fumarate + Ammonium  (default)
   Genes: I6I73_01415
   Rhea 16601, 16602; KEGG R00490; MetaNetX MNXR96099

13. Glutamate dehydrogenase (NADP), EC 1.4.1.13, 1.4.1.3, 1.4.1.4
   L-Glutamate + H2O + NADP+ ⇌ 2-Oxoglutarate + H+ + NADPH + Ammonium  (default)
   Genes: I6I73_11925
   Rhea 11612, 11613; KEGG R00248; MetaNetX MNXR100086

14. 4-aminobutyrate transaminase, EC 2.6.1.19
   4-Aminobutanoate + 2-Oxoglutarate → L-Glutamate + Succinic semialdehyde  (default)
   Genes: I6I73_04375
   Rhea 23352, 23353; KEGG R01648; MetaNetX MNXR95186

15. Succinate-semialdehyde dehydrogenase (NAD), EC 1.2.1.16, 1.2.1.24
   H2O + NAD+ + Succinic semialdehyde → 2 H+ + NADH + Succinate  (default)
   Genes: I6I73_08075 or I6I73_02965 or I6I73_04360 or I6I73_04370
   Rhea 13217, 13218; KEGG R00713; MetaNetX MNXR104540

16. Succinate-semialdehyde dehydrogenase (NADP), EC 1.2.1.16, 1.2.1.79
   H2O + NADP+ + Succinic semialdehyde → 2 H+ + NADPH + Succinate  (default)
   Genes: I6I73_08075 or I6I73_02965 or I6I73_04360 or I6I73_04370
   Rhea 13213, 13214; KEGG R00714; MetaNetX MNXR104541

17. Carbamoyl-phosphate synthase (glutamine-hydrolysing), EC 6.3.5.5
   2 ATP + L-Glutamine + H2O + Bicarbonate → 2 ADP + Carbamoyl phosphate + L-Glutamate + 2 H+ + Phosphate  (default)
   Genes: I6I73_01790 and I6I73_01795
   Rhea 18633, 18634; KEGG R00575; MetaNetX MNXR96485

18. Glutaminase, EC 1.4.1.13, 1.4.7.1, 3.5.1.2, 3.5.1.38, 4.3.3.6, 6.3.4.2, 6.3.5.2, 6.3.5.4, 6.3.5.5
   L-Glutamine + H2O → L-Glutamate + Ammonium  (default)
   Genes: I6I73_10215
   Rhea 15889, 15890; KEGG R00256; MetaNetX MNXR100030

19. Glutamine phosphoribosyldiphosphate amidotransferase, EC 2.4.2.14
   L-Glutamine + H2O + 5-Phospho-alpha-D-ribose 1-diphosphate → L-Glutamate + Diphosphate + 5-Phospho-beta-D-ribosylamine  (default)
   Genes: I6I73_09775
   Rhea 14905, 14906; KEGG R01072; MetaNetX MNXR100287

20. 1-pyrroline-5-carboxylate dehydrogenase, EC 1.2.1.88, 1.5.1.12
   1-Pyrroline-5-carboxylate + 2 H2O + NAD+ → L-Glutamate + H+ + NADH  (default)
   Genes: I6I73_09075
   Rhea 16417, 16418; KEGG R00707; MetaNetX MNXR102301

Genes: I6I73_04375, I6I73_09715, I6I73_09220, I6I73_10405, I6I73_02805, I6I73_01050, I6I73_01045, I6I73_11710, I6I73_11480, I6I73_01805, I6I73_01415, I6I73_09020, I6I73_01790, I6I73_01795, I6I73_11335, I6I73_11400, I6I73_11925, I6I73_10215, I6I73_09775, I6I73_09075, I6I73_08075, I6I73_02965, I6I73_04360, I6I73_04370

Subsystem: Alanine, aspartate and glutamate metabolism